EPHB
Organism: Homo sapiens
Source: CellChatDB complex, pathway

Members (9):
1. EFNB1, EFNB2, EFNB3, EPHA4, EPHB1, EPHB2, EPHB3, EPHB4, EPHB6